Ortholog: angelicin synthase
KEGG ortholog K21715
Symbol: CYP71AJ4
EC: 1.14.14.148

Reactions catalysed:
* (+)-Columbianetin + [Reduced NADPH---hemoprotein reductase] + Oxygen <=> Angelicin + [Oxidized NADPH---hemoprotein reductase] + Acetone + 2 H2O (R09002)

Pathways:
* Biosynthesis of various plant secondary metabolites (map00999)
* Biosynthesis of secondary metabolites (map01110)

Functional classification:
* KEGG Orthology (KO) > Brite Hierarchies > Protein families: metabolism > Cytochrome P450
* Enzymes > 1. Oxidoreductases > 1.14  Acting on paired donors, with incorporation or reduction of molecular oxygen > 1.14.14  With reduced flavin or flavoprotein as one donor, and incorporation of one atom of oxygen into the other donor > 1.14.14.148  angelicin synthase
* Cytochrome P450 > Cytochrome P450, plant type > CYP71 family

Cross-references:
* GO: 0102995

References:
* Larbat R et al. Isolation and functional characterization of CYP71AJ4 encoding for the first P450 monooxygenase of angular furanocoumarin biosynthesis. J Biol Chem 284:4776-85 (2009) doi:10.1074/jbc.M807351200
